MYC-driven resistance to KRAS inhibitors (Created with BioRender
KRAS and MYC synergistic inhibition: a powerful strategy targeting KRAS-mutant cancers. Man Yan, et al. Mol Cancer. 2026;25(NA). PMC13196241, F5

MYC-driven resistance to KRAS inhibitors (Created with BioRender.com). A MYC-driven genetic resistance to KRAS inhibitors: (1) mutations or amplifications of upstream RTKs (such as EGFR and FGFR); (2) secondary mutations on KRAS alleles; (3) activating mutations in downstream effectors pathways, such as PIK3CA, BRAF, MEK or MYC; B MYC-driven non-genetic resistance to KRAS inhibitors: (1–4) Mutant KRAS will continuously activate downstream pathways. The overactivity of this pathway can inhibit the activity of upstream receptors (EGFR, FGFR, etc.) through a negative feedback mechanism. After treatment with KRAS inhibitors, the feedback inhibition may be reduced, activating the rapid rebound of the upstream RTK receptor or other downstream effectors. Rebound signaling limits the efficacy of drug treatment. MYC acts as a downstream mediator of KRAS signaling pathways, mediating resistance to KRAS-targeted therapies

Possible Homo sapiens genes, matched automatically to the figure's text: MYC, EGFR, GRB2, KRAS, HDAC5, EIF5A, USP47, PEAK1, ST8SIA6, MTOR, PITPNC1, PLK1
